Working model of regulatory mechanisms controlling cell death in response to mating pheromones
Multiple Signaling Pathways Regulate Yeast Cell Death during the Response to Mating Pheromones. Nan-Nan Zhang, et al. Mol Biol Cell. 2006 Aug;17(8):3409-3422. PMC1525234, Figure 6

Working model of regulatory mechanisms controlling cell death in response to mating pheromones. Low concentrations of α-factor (αF) activate regulatory pathways leading to cell wall degradation (CW deg.) and stimulation of the high-affinity Ca2+ influx system (Cch1, Mid1) but not the Fig1-dependent low-affinity Ca2+ influx system. The resulting rise in [Ca2+]c activates CN, which prevents ROS accumulation by either inhibiting ROS production by the mitochondrial respiratory chain or stimulating ROS dissipation. The diminished cell wall strength may lead to increased ROS accumulation and intermediate lifespan of cells were it not for the activation of the CWI signaling pathway, which increases biosynthesis of new cell wall material by increasing the activities of chitin and glucan synthases (CHS and GLS). Because CN and CWI signaling pathways operate in wild-type cells, low concentrations of α-factor fail to induce significant amounts of cell death. High concentrations of α-factor activate the above processes but also induce Fig1-dependent Ca2+ influx, early ROS accumulation, and rapid cell death in a fraction of the population. Glucosamine (GlcN) supplement and deficiencies of Fus1, Fus2, or Rvs161 block all these responses and additionally prevent activation of CWI signaling. Fig1 deficiency does not affect cell wall degradation or CWI signaling.

Automatic matches of the figure's words to Homo sapiens gene names (unchecked): LRG1, GLS, MID1
